Type: non-coding RNA
Organism: Homo sapiens

Curated causal relations that act on it:
TWIST1 (Twist-related protein 1) destabilizes [this non-coding RNA] by post transcriptional regulation.
  Evidence (PMID 20473948; Homo sapiens): The miR-200 family (miR-200a, -200b, -200c, -141 and -429) and [this non-coding RNA] are frequently silenced in advanced cancer and have been implicated in epithelial to mesenchymal transition (EMT) and tumor invasion by targeting the transcriptional repressors of E-cadherin, ZEB1 and ZEB2. ZEB1 is also known to repress miR-200c-141 transcription in a negative feedback loop, but otherwise little is known about the transcriptional regulation of the miR-200 family and [this non-coding RNA]. TWIST1 associates directly with the miR-200 and [this non-coding RNA] promoters, and may act as a repressor of miR-200 and [this non-coding RNA] expression.

ZEB1 (Zinc finger E-box-binding homeobox 1) destabilizes [this non-coding RNA] by post transcriptional regulation.
  Evidence (PMID 24627491; Homo sapiens): Epithelial-mesenchymal transition (EMT) is required for the specification of tissues during embryonic development and is recapitulated during the metastatic progression of tumors. The miR-200 family plays a critical role in enforcing the epithelial state with their expression lost in cells undergoing EMT. EMT can be mediated by activation of the ZEB1 and ZEB2 (ZEB) transcription factors, which repress miR-200 expression via a self-reinforcing double negative feedback loop to promote the mesenchymal state.

ZEB2 (Zinc finger E-box-binding homeobox 2) destabilizes [this non-coding RNA] by post transcriptional regulation.
  Evidence (PMID 24627491; Homo sapiens): Epithelial-mesenchymal transition (EMT) is required for the specification of tissues during embryonic development and is recapitulated during the metastatic progression of tumors. The miR-200 family plays a critical role in enforcing the epithelial state with their expression lost in cells undergoing EMT. EMT can be mediated by activation of the ZEB1 and ZEB2 (ZEB) transcription factors, which repress miR-200 expression via a self-reinforcing double negative feedback loop to promote the mesenchymal state.

Regulated entity: mir-205
Identifier: URS000231D59F_9606